chitin degradation I (archaea)

Source: MetaCyc pathway diagram

Identifier: PWY-6855

Processes:
1. a chitodextrin + H2O => N,N'-diacetylchitobiose
   catalysed by: ChiA [extracellular region]; AT4G19810 [plant-type cell wall]; ChiB [extracellular region] (inhibited by allosamidin [extracellular region])
2. N,N'-diacetylchitobiose + H2O => acetate + β-D-glucosaminyl-(1→4)-N-acetyl-D-glucosamine
   catalysed by: Cda [extracellular region]; Dac
3. H2O + β-D-glucosaminyl-(1→4)-N-acetyl-D-glucosamine => D-glucosamine + N-acetyl-D-glucosamine
   catalysed by: GlmA
4. H2O + N-acetyl-D-glucosamine => acetate + D-glucosamine
   catalysed by: Dac
5. ADP + D-glucosamine => AMP + H+ + D-glucosamine 6-phosphate
   catalysed by: GlkA
6. H2O [outer membrane-bounded periplasmic space] + chitin [outer membrane-bounded periplasmic space] => 2 a chitodextrin [outer membrane-bounded periplasmic space]
   catalysed by: acidic endochitinase [extracellular region]; ChiA [extracellular region]; endochitinase; ChiA; ChiC (inhibited by allosamidin); chitinase C2 (inhibited by allosamidin)
7. H2O + α-D-glucosamine 6-phosphate <=> F6P + ammonium
   catalysed by: GlmD; glucosamine 6-phosphate isomerase 1 (inhibited by iodoacetamide, 2-deoxy-2-amino glucitol-6-phosphate, N-ethylmaleimide); NagB; glucosamine-6-phosphate deaminase; PtsH + PII-UMP + YhcJ + NagB (needs or is activated by N-acetyl-D-glucosamine 6-phosphate) (inhibited by 2-deoxy-2-amino glucitol-6-phosphate)
